DTTP biosynthesis in Bacillus mojavensis

Class: Pyrimidine metabolism

Member: Thymidylate synthase, gene thyA, UniProt Q9ANR7, EC 2.1.1.45
  dUMP + (6R)-5,10-methylene-5,6,7,8-tetrahydrofolate = 7,8-dihydrofolate + dTMP [RHEA:12104]
  Location: Cytoplasm
  Function: Catalyzes the reductive methylation of 2'-deoxyuridine-5'-monophosphate (dUMP) to 2'-deoxythymidine-5'-monophosphate (dTMP) while utilizing 5,10-methylenetetrahydrofolate (mTHF) as the methyl donor and reductant in the reaction, yielding dihydrofolate (DHF) as a by-product. This enzymatic reaction provides an intracellular de novo source of dTMP, an essential precursor for DNA biosynthesis.
  Evidence for the pathway: by sequence model
